Reaction: (9Z,12Z,15Z)-octadecatrienoate + H(+) + cholesterol = (9Z,12Z,15Z-octadecatrienoyl)-cholesterol + H2O
Mass and charge balanced.
Compounds:
- (9Z,12Z,15Z)-octadecatrienoate (MNXM1108303; chebi:32387), C18H29O2, charge -1, SMILES CC/C=C\C/C=C\C/C=C\CCCCCCCC(=O)[O-]
- H(+) (MNXM1; mnx:PROTON), H, charge 1, SMILES [H+]
- cholesterol (MNXM726122; chebi:16113), C27H46O, charge 0, SMILES CC(C)CCC[C@@H](C)[C@H]1CC[C@H]2[C@@H]3CC=C4C[C@@H](O)CC[C@]4(C)[C@H]3CC[C@]12C
- (9Z,12Z,15Z-octadecatrienoyl)-cholesterol (MNXM164674; chebi:84341), C45H74O2, charge 0, SMILES CC/C=C\C/C=C\C/C=C\CCCCCCCC(=O)O[C@H]1CC[C@@]2(C)C(=CC[C@H]3[C@@H]4CC[C@H]([C@H](C)CCCC(C)C)[C@@]4(C)CC[C@@H]32)C1
- H2O (WATER; mnx:WATER), H2O, charge 0, SMILES [H]O[H]

The same reaction in each source database:
- BiGG: H+ + Chsterol c + Alpha-Linolenic acid, C18:3, n-3 = H2O H2O + Cholesterol-ester-ala
- VMH: Water + Cholest-5-En-3Beta-Yl (9Z,12Z,15Z-Octadecatrienoate) => h + cholesterol + alpha-linolenate

Names: EC:3.1.1.13; sterol esterase
EC numbers: 3.1.1.13 (sterol esterase)
Source identifiers: BiGG r1181, VMH HMR_3574, VMH r1181
MetaNetX MNXR105449
